[Hydroxymethylglutaryl-CoA reductase (NADPH)] phosphate
KEGG compound C04768

## Properties
  Formula: C4H7N2O6PR2

## Reactions
  [Hydroxymethylglutaryl-CoA reductase (NADPH)] phosphate + H2O <=> [Hydroxymethylglutaryl-CoA reductase (NADPH)] + Orthophosphate (R04542, EC 3.1.3.47)
  ATP + [Hydroxymethylglutaryl-CoA reductase (NADPH)] <=> ADP + [Hydroxymethylglutaryl-CoA reductase (NADPH)] phosphate (R04555, EC 2.7.11.31)

## Comment
  Generic compound in reaction hierarchy

## Cross-references
  PubChem: 7335
